A lipid-related gene of Saccharomyces cerevisiae S288c (LIPID MAPS Proteome Database).

EC Number: 2.3.1.7;
Catalytic Activity: Acetyl-CoA + carnitine = CoA + O- acetylcarnitine.
Function: Involved in the shutteling of acetyl-CoA in the cell
Function: Involved in the shutteling of acetyl-CoA in the cell. {ECO:0000269 PubMed:11329169}.
Similarity: Belongs to the carnitine/choline acetyltransferase family
Similarity: Belongs to the carnitine/choline acetyltransferase family. {ECO:0000305}.
Subcellular Location: Cytoplasm {ECO:0000269 PubMed:14562095, ECO:0000269 PubMed:18427809}.
BioCyc pathways: carnitine shuttle
GO function: carnitine O-acetyltransferase activity (IMP)
GO process: alcohol metabolic process (IMP); carnitine metabolic process (IMP); fatty acid metabolic process (IEA); transport (IEA)
GO component: cytosol (IDA)
Domains: Acyltransferase ChoActase/COT/CPT

This is YAT2, carnitine O-acetyltransferase YAT2 (Saccharomyces cerevisiae S288c).